Baseline neuroimmune networks in the healthy brain
Neuroimmune dynamics and brain aging: mechanisms and consequences. Ludmila Müller, et al. Front Aging Neurosci. 2025 Nov 19;17(NA). PMC12673371, F1

Baseline neuroimmune networks in the healthy brain. Neuroimmune homeostasis arises from the coordinated action of cellular agents, vascular interfaces, and fluid drainage systems. (A) The glymphatic pathway drives CSF circulation through periarterial and perivenous routes, aided by aquaporin-4–polarized astrocytic endfeet, and supports metabolic waste clearance. (B) Meningeal lymphatic vessels drain CSF and meningeal interstitial fluid to peripheral lymph nodes, enabling antigen presentation without parenchymal inflammation. (C) Microglia, long-lived myeloid cells, constantly survey the local environment, prune synapses, clear debris, and release trophic factors. Astrocytes complement these functions by maintaining ion balance, neurotransmitter turnover, metabolic support, and synaptic regulation. (D) Endothelial cells, supported by pericytes and astrocytic endfeet, form the blood–brain barrier, which restricts leakage, regulates molecular transport, and preserves barrier integrity. Together, these integrated layers provide surveillance, waste removal, metabolic support, and tightly regulated immune signaling, ensuring a resilient neuroimmune equilibrium under healthy conditions. EF, endfeed; a4p, aquaporin-4-polarized astrocytic endfeet; CSF, cerebrospinal fluid; IF, interstitial fluid; BP, brain parenchyma; APC, antigen-presenting cell; TC, T cell
